8,11,14-Eicosatrienoic Acid
Mus musculus, Comparative Toxicogenomics Database, MeSH D015126

Effects on cell and tissue processes:
- [Heroin affects fatty acid metabolic process] which results in decreased abundance of 8,11,14-Eicosatrienoic Acid, in Liver (PMID 36502556)
- [2-chloroethyl ethyl sulfide affects metabolic process] which results in increased abundance of 8,11,14-Eicosatrienoic Acid analog, in Plasma (PMID 34534560)
